MNXR206667: reaction in the MetaNetX namespace

Reaction: UDP (MNXM1102128) + 10-hydroxy-octadec-12Z-enoate-9-beta-D-glucuronide (MNXM1560311) + 2 H(+) (MNXM1) = UDP-alpha-D-glucuronate (MNXM1104890) + 9,10-DHOME (MNXM1371824)
Mass and charge balanced.

The same reaction in each source database:
- VMH RE3265C: UDP-D-glucuronate + 9,10-hydroxyoctadec-12(Z)-enoate => h + UDP + 10-hydroxy-octadec-12Z-enoate-9-beta-D-glucuronide
- VMH RE3265R: UDP-D-glucuronate + 9,10-hydroxyoctadec-12(Z)-enoate => h + UDP + 10-hydroxy-octadec-12Z-enoate-9-beta-D-glucuronide
